# LIN28A (lin-28 RNA binding posttranscriptional regulator A)

Organism: Homo sapiens
Source: PhosphoSitePlus regulatory sites

Modified sites with a known effect (3):
- K15 sumoylation: QFAGGCAkAAEEAPE | function: molecular association, regulation | process: carcinogenesis, induced; cell motility, induced; cell growth, induced | note: binding affinity to pre-let-7, suppresses let-7  miRNA biogenesis | PMID 32333719
- K177 ubiquitylation: MVASCPLkAQQGPSA | function: protein degradation; molecular association, regulation | note: KAP1 binds to LIN28A and inhibits TRIM71 K177 ubiquitination and stabilizes LIN28A which may regulate let-7 miRNA levels | PMID 35262736
- S200 phosphorylation: EEEEEIHsPTLLPEA | function: activity, inhibited | process: cell growth, inhibited; cell differentiation, induced | note: increase in let7a and let7g miRNA and decrease in cyclin D1 levels | PMID 28179426

Protein type: Nucleolus; RNA-binding; Translation
UniProt: Q9H9Z2
